Type: protein
Organism: Homo sapiens

Targets:
1. [this protein] is a component of Skp1-Pam E3 (complex). PMID 25460509
2. [this protein] up-regulates the activity of RAN as a guanine nucleotide exchange factor. PMID 26304119
3. [this protein] destabilizes AR by ubiquitination. PMID 32814769
4. [this protein] destabilizes MYC by ubiquitination. PMID 32814769
5. [this protein] down-regulates TSC (complex) by ubiquitination. PMID 14559897
6. [this protein] destabilizes TSC2 by ubiquitination. PMID 18308511
7. [this protein] down-regulates the quantity of ULK1 by ubiquitination. PMID 31676756

Regulator: MYCBP2
Identifier: O75592
Protein name: E3 ubiquitin-protein ligase MYCBP2